Organism: Sulfurovum sp. (strain NBC37-1)

Sub-pathway: acetyl-CoA from acetate
Step 1 of 2: Acetate kinase, gene ackA (SUN_1996), UniProt A6QBT0, EC 2.7.2.1
  acetate + ATP = acetyl phosphate + ADP [RHEA:11352]
  Cofactors: Mg(2+), Mn(2+)
  Location: Cytoplasm
  Evidence for the pathway: by sequence model

Pathway: acetyl-CoA biosynthesis (metabolic intermediate biosynthesis) in Sulfurovum sp. (strain NBC37-1).
